Schematic of the hypothesized mechanisms of suppression of proinflammatory responses by DAEC strain SK1144
Diffusely Adherent Escherichia coli Strains Isolated from Healthy Carriers Suppress Cytokine Secretions of Epithelial Cells Stimulated by Inflammatory Substances. Yoshihiko Tanimoto, et al. Infect Immun. 2019 Jan;87(1):e00683-18. PMC6300626, F7

Schematic of the hypothesized mechanisms of suppression of proinflammatory responses by DAEC strain SK1144. DAEC can dilate tight junctions, permitting flagellin to reach TLR5 molecules located on the basolateral side of the epithelial cells. Subsequent signaling through the NF-κB pathway provides enhanced transcription of genes encoding proinflammatory cytokines. However, Hcp, a component of the T6SS needle shaft, employs an unknown mechanism to suppress the translation of the cytokine-encoding mRNAs.

Text mining of the figure suggests these Homo sapiens genes: CXCL8, AMBP, CPOX, PTPN6, NFKB1, TLR5
